One subsystem of iEcHS_1320, a genome-scale metabolic model of Escherichia coli HS: 384 reactions.

Boundary reactions, extracellular space, leaves the system: 3-(3-hydroxy-phenyl)propionate; 4-Hydroxyphenylacetaldehyde; 5-Methylthio-D-ribose; 3 UMP; 5-Dehydro-D-gluconate; L-alanine-D-glutamate-meso-2,6-diaminoheptanedioate; L-alanine-D-glutamate; 4-Aminobutanoate; 3 CMP; L-alanine-D-glutamate-meso-2,6-diaminoheptanedioate-D-alanine; Guanosine 3 phosphate; 3-Hydroxypropanoate; 3-hydroxycinnamic acid; L-alanine-L-glutamate; DTMP; Acetate; Acetoacetate; Acetaldehyde; N-Acetyl-D-galactosamine; N-Acetyl-D-galactosamine 1-phosphate; N-Acetyl-D-glucosamine; (R)-Propane-1,2-diol; DUMP; (S)-Propane-1,2-diol; 1,4-alpha-D-glucan; 1,5-Diaminopentane; 2',3'-Cyclic AMP; 2',3'-Cyclic CMP; 2',3'-Cyclic GMP; 2',3'-Cyclic UMP; 2,3-diaminopropionate; Meso-2,6-Diaminoheptanedioate; N-Acetyl-D-glucosamine 1-phosphate; N-Acetyl-D-mannosamine; N-Acetylmuramate; N-Acetylneuraminate; 4-Amino-4-deoxy-L-arabinose modified core oligosaccharide lipid A; O-Acetyl-L-serine; Adenine; Adenosine; Adenosylcobalamin; Silver; Agmatine; 2-Oxoglutarate; 2-Dehydro-3-deoxy-D-gluconate; 3,4-Dihydroxyphenylacetaldehyde; 3 AMP; Beta-Alanine; Deoxyuridine; D-Alanine; L-Alanine; Hexanoate (n-C6:0); Hypoxanthine; (enterobacterial common antigen)x4 core oligosaccharide lipid A; L-Idonate; D-Alanyl-D-alanine; D-Allose; Phosphoethanolamine KDO(2)-lipid (A); Allantoin; AMP; L-Isoleucine; IMP; Indole; Myo-Inositol; Inosine; N-Acetyl-D-glucosamine(anhydrous)N-Acetylmuramic acid; L-Arabinose; Arbutin; Aerobactin minus Fe3; Aerobactin; Isethionic acid; KDO(2)-lipid IV(A); L-Arginine; D-Lactate; Enterochelin; L-Lactate; L-Ascorbate; L-Asparagine; Arsenite; Lactose; Ethanolamine; L-Leucine; KDO(2)-lipid (A); L-Aspartate; Biotin; Cold adapted KDO(2)-lipid (A); Ethanesulfonate; Lipoate; Butyrate (n-C4:0); Ethanol; Butanesulfonate; L-Lysine; L-Lyxose; D-Fructose 6-phosphate; D-Malate; L-Malate; Cobinamide; Cadmium; Cys Gly; Choline; N,N'-diacetylchitobiose; Maltose; Maltohexaose; Maltopentaose; Maltotriose; Maltotetraose; Citrate; Chloramphenicol; D-Mannose; D-Mannose 6-phosphate; CMP; Formaldehyde; 2(alpha-D-Mannosyl)-D-glycerate; Melibiose; Methanol; Core oligosaccharide lipid A; Core oligosaccharide lipid A diphosphate; D-Methionine; L-Methionine; L-methionine-R-sulfoxide; Coprogen; Coprogen unloaded (no Fe(III)); L-Carnitine; L-Methionine Sulfoxide; D-Carnitine; Cytosine; Cu+; Minocycline; Myo-Inositol hexakisphosphate; S-Methyl-L-methionine; Hydrogen cyanide; Cyanate; D-Cysteine; D-Mannitol; Fe(III)dicitrate; Methanesulfonate; Nitrous oxide; L-Cysteine; Cytidine; Deoxyadenosine; Nicotinate; DAMP; Decanoate (n-C10:0); Ferric 2,3-dihydroxybenzoylserine; DCMP; Deoxycytidine; NMN; Nitric oxide; Dodecanoate (n-C12:0); Fe(III)hydroxamate.

Boundary reactions, extracellular space, leaves the system: DGMP; Deoxyguanosine; Nitrite; Nitrate; Novobiocin; Dihydroxyacetone; (O16 antigen)x4 core oligosaccharide lipid A; Fe(III)hydoxamate, unloaded; Superoxide anion; DIMP C10H12N4O7P; Deoxyinosine; Dimethyl sulfide; Dimethyl sulfoxide; Octadecanoate (n-C18:0); Octadecenoate (n-C18:1); Octanoate (n-C8:0); Ornithine; Dopamine; Doxorubicin; Orotate; Phenylacetaldehyde; Ferrichrome; Phenethylamine; L-Phenylalanine; Quinate; Alpha-D-Ribose 5-phosphate; Protoheme; Rifampin; Ferrichrome minus Fe(III); D-Ribose; (R)-Pantothenate; Fe-enterobactin; Propionate (n-C3:0); Propanal; L-Rhamnose; D-Sorbitol; D-Serine; Phenylpropanoate; Phosphonate; Generic ferrioxamine-Fe-III; L-Proline; L-Serine; Shikimate; L-Prolinylglycine; Psicoselysine; Ferroxamine minus Fe(3); O-Phospho-L-serine; Putrescine; Pyridoxamine; Pyridoxal; Pyridoxine; Sulfur dioxide; Sulfite; Spermidine; Succinate; Sucrose; Sulfoacetate; Pyruvate; Formate; D-tartrate; L-tartrate; Taurine; Thiocyanate; Thiamin; D-Fructose; L-Threonine; Fructoselysine; L-Threonine O-3-phosphate; Thymine; Thymidine; D-Fructuronate; Trimethylamine; Trimethylamine N-oxide; Trehalose; L-Tryptophan; Thiosulfate; Tetradecanoate (n-C14:0); Tetradecenoate (n-C14:1); L-Fucose; Tetracycline; Tyramine; Fumarate; L-Tyrosine; Phosphotyrosine; UDP-N-acetyl-D-glucosamine; UDP-N-acetyl-D-galactosamine; UDPglucose; Fusidic acid; UDPgalactose; UDP-D-glucuronate; UMP; Uracil; Urea; Uridine; D-Glucose 1-phosphate; L-Valine; Xanthine; Xanthosine 5'-phosphate; Sn-Glycero-3-phosphocholine; Xanthosine; D-Xylose; Sn-Glycero-3-phosphoethanolamine; L-Xylulose; Glycerophosphoglycerol; Sn-Glycero-3-phospho-1-inositol; Glycerophosphoserine; D-Glucose 6-phosphate; D-Galactose; Beta D-Galactose; Alpha-D-Galactose 1-phosphate; D-Galactarate; D-Galactonate; L-Galactonate; Galactitol; D-Galacturonate; D-Glucosamine; D-Glucosamine 6-phosphate; Gamma-butyrobetaine; GDP; D-Gluconate; D-Glucarate; D-Glucuronate; D-Glucuronate 1-phosphate; L-Glutamine; L-Glutamate; Glycine; D-Glyceraldehyde; Glycine betaine; Glycerol; (R)-Glycerate; Glycerol 2-phosphate; Glycerol 3-phosphate; Glycolate; GMP; Guanosine; Oxidized glutathione; Reduced glutathione; GTP; Guanine; Hydrogen; Hydrogen peroxide; Hydrogen sulfide; Hepta-acylated core oligosaccharide lipid A (E. coli); Hepta-acylated KDO(2)-lipid (A); Hexadecanoate (n-C16:0); Hexadecenoate (n-C16:1); Mercury charged 2; L-Histidine; L-Homoserine; Ferrioxamine-B-fe.

Boundary reactions, extracellular space, leaves the system: 4-Hydroxyphenylacetate; 4-Aminobenzoate; Cis-Aconitate; Oxaloacetate; Salmochelin-S2-Fe-III; L Cystine; Ferrioxamine-B; Tricarballylate; Trithionate; 4-Hydroxy-L-threonine; 2-3-dihydroxybenzoylserine trimer-Fe-III; Ferrioxamine-E-fe; Ferrioxamine-E; Deoxyribose; 2-3-dihydroxybenzoylserine trimer; Tetrathionate; Salmochelin-S4-Fe-III; D-Glycerate 2-phosphate; Salmochelin-S4; Formamide; Membrane LPS mixture; Salmochelin-SX; 2-Aminoethylphosphonate; Isocitrate; Phosphoenolpyruvate; O-antigen-x20-core-oligosaccharide-lipid-A; Residual-atoms-of-reaction-DMBZIDSYN; Undecaprenyl diphosphate galactose-rhamnose-mannose-abequose-acetyl; 3 Nitrotyramine; 6 Aminopenicillanic acid; Salmochelin-S2; Undecaprenyl diphosphate galactose-rhamnose-mannose-abequose; 4 Hydroxyphenylacetic acid; N Ribosylnicotinamide; Penicillin G; Phenylacetic acid; Aminoimidazole-riboside; 1-deoxy-D-xylulose; 3-Phospho-D-glycerate; Ferrioxamine-G-fe; Salicin; D-Tagatose; D Galactosamine; Raffinose; O6 antigen x4 core oligosaccharide lipid A; L-gulonate; D Arabinose; Ferrioxamine-G; Diacetyl C4H6O2; Cellobiose; R R 2 3 Butanediol C4H10O2; Ribitol; Benzoate; 1,3-Propanediol; D-Arabitol; Iron; KO-KDO-LIPID A; 3 Hydroxyphenylacetic acid.

Boundary reactions, extracellular space, both ways: Potassium; Calcium; Cob(I)alamin; Chloride; CO2; Co2+; Fe2+; Iron (Fe3+); Magnesium; Manganese; Copper; Molybdate; Sodium; Ammonium; Nickel; O2; Phosphate; Selenate; Selenite; Sulfate; Tungstate; Zinc; D-Glucose; H+; H2O.

Boundary reactions, extracellular space, closed by default: Chitobiose.

Subsystem: Extracellular exchange